Curated lipid reactions of one Sus scrofa enzyme (SwissLipids):

- O2 + N-(5Z,8Z,11Z,14Z)-eicosatetraenoyl-taurine => N-(12S)-hydroperoxy-(5Z,8Z,10E,14Z)-eicosatetraenoyl-taurine [RHEA:50161]
- O2 + (5Z,8Z,11Z,14Z)-eicosatetraenoate => 12(S)-HPETE [RHEA:10429]
- N-(5Z,8Z,11Z,14Z)-eicosatetraenoyl-gamma-aminobutanoate + O2 => N-(12-S)-hydroperoxy-(5Z,8Z,10E,14Z)-eicosatetraenoyl-gamma-aminobutanoate [RHEA:50177]
- N-arachidonoylglycinate + O2 => N-12-(S)-hydroperoxy-(5Z,8Z,10E,14Z)-eicosatetraenoyl-glycine [RHEA:50169]
- O2 + N-(5Z,8Z,11Z,14Z)-eicosatetraenoyl-alanine => N-(12S)-hydroperoxy-(5Z,8Z,10E,14Z)-eicosatetraenoyl-alanine [RHEA:50173]
- (4Z,7Z,10Z,13Z,16Z,19Z)-docosahexaenoate + O2 => (4Z,7Z,10Z,12E,16Z,19Z)-14-hydroperoxydocosahexaenoate [RHEA:43473]
- 1 (4Z,7Z,10Z,13Z,16Z)-docosapentaenoate + 1 O2 => 1 14-hydroperoxy-(4Z,7Z,10Z,12E,16Z)-docosapentaenoate [RHEA:50825]
- 1 O2 + 1 (7Z,10Z,13Z,16Z,19Z)-docosapentaenoate => 1 14-hydroperoxy-(7Z,10Z,12E,16Z,19Z)-docosapentaenoate [RHEA:50837]

Name of this entry: ALOX15 (Polyunsaturated fatty acid lipoxygenase ALOX15, P16469), Sus scrofa.